Equation: a 4-O-methyl-alpha-D-glucuronosyl ester derivative + H2O = 4-O-methyl-alpha-D-glucuronate derivative + an alcohol + H(+)
Left side:
- a 4-O-methyl-alpha-D-glucuronosyl ester derivative [4-O-methyl-α-D-glucuronoside ester]: CHEBI:171667; formula C7H10O7R2, charge 0; SMILES *OC(=O)[C@H]1O[C@H](O*)[C@H](O)[C@@H](O)[C@@H]1OC
- H2O [water]: CHEBI:15377; formula H2O, charge 0; SMILES O
Right side:
- 4-O-methyl-alpha-D-glucuronate derivative [4-O-methyl-α-D-glucuronoside]: CHEBI:171668; formula C7H10O7R, charge -1; SMILES *O[C@H]1O[C@H](C(=O)[O-])[C@@H](OC)[C@H](O)[C@H]1O
- an alcohol [alcohol]: CHEBI:30879; formula HOR, charge 0; SMILES *O
- H(+) [hydron]: CHEBI:15378; formula H, charge 1; SMILES [H+]
Reaction SMILES (left to right): *OC(=O)[C@H]1O[C@H](O*)[C@H](O)[C@@H](O)[C@@H]1OC.[H]O[H]>>*O[C@H]1O[C@H](C(=O)[O-])[C@@H](OC)[C@H](O)[C@H]1O.*O.[H+]
Status: approved, chemically balanced.

Enzymes curated in Swiss-Prot (12 proteins, 11 organisms):
- Cerrena unicolor (Canker rot fungus) (Daedalea unicolor): (A0A0A7EQR3; physiological direction left-to-right; experimental; PMID:25425346, PMID:26712478)
- Neurospora crassa (strain ATCC 24698 / 74-OR23-1A / CBS 708.71 / DSM 1257 / FGSC 987): Cip2 (Q7S1X0; physiological direction left-to-right; experimental; PMID:27600355)
- Phanerochaete carnosa (strain HHB-10118-sp) (White-rot fungus) (Peniophora carnosa): PHACADRAFT_247750 (K5XDZ6; physiological direction left-to-right; experimental; PMID:22924998, PMID:24997793)
- Phanerochaete chrysosporium (strain RP-78 / ATCC MYA-4764 / FGSC 9002) (White-rot fungus) (Sporotrichum pruinosum): e_gw1.18.61.1 (P0CT87; physiological direction left-to-right; experimental; PMID:18854978, PMID:19897892, PMID:28429057); e_gw1.11.1537.1 (P0CT88; physiological direction left-to-right; experimental; PMID:18854978, PMID:19897892)
- Podospora anserina (strain S / ATCC MYA-4624 / DSM 980 / FGSC 10383) (Pleurage anserina): ge1 (B2ABS0; physiological direction left-to-right; experimental; PMID:24531271)
- Ruminococcus flavefaciens: cesA (Q9RLB8; physiological direction left-to-right; experimental; PMID:26216754)
- Schizophyllum commune (strain H4-8 / FGSC 9210) (Split gill fungus): SCHCODRAFT_238770 (D8QLP9; physiological direction left-to-right; experimental; PMID:16876163)
- Sodiomyces alcalophilus (Acremonium alcalophilum): (A0A1D8EJG8; physiological direction left-to-right; experimental; PMID:27397104, PMID:28429057)
- Thermothelomyces thermophilus (strain ATCC 42464 / BCRC 31852 / DSM 1799) (Sporotrichum thermophile): ge2 (G2QJR6; physiological direction left-to-right; experimental; PMID:20473662)
- Trichoderma reesei (strain QM6a) (Filamentous fungus) (Hypocrea jecorina): cip2 (G0RV93; physiological direction left-to-right; experimental; PMID:17678650)
- Wolfiporia cocos (strain MD-104) (Brown rot fungus): WOLCODRAFT_23632 (P0CU53; physiological direction left-to-right; experimental; PMID:28429057)

Literature: PMID:27600355, PMID:31740581, PMID:32094331, PMID:28429057, PMID:30083226, PMID:16876163, PMID:17678650, PMID:23275164, PMID:27397104

Enzyme classification: EC 3.1.1.117, (4-O-methyl)-D-glucuronate--lignin esterase
Gene Ontology function: GO:0052797 4-O-methyl-glucuronoyl methylesterase activity
Cross-references: MetaCyc RXN-21820
Rhea entry RHEA:67452.
